L-serine biosynthesis in Shigella sonnei (strain Ss046)

Class: Amino-acid biosynthesis

Sub-pathway: L-serine from 3-phospho-D-glycerate
Step 2 of 3: Phosphoserine aminotransferase, gene serC (SSON_0908), UniProt Q3Z3L5, EC 2.6.1.52
  O-phospho-L-serine + 2-oxoglutarate = 3-phosphooxypyruvate + L-glutamate [RHEA:14329]
  4-(phosphooxy)-L-threonine + 2-oxoglutarate = (R)-3-hydroxy-2-oxo-4-phosphooxybutanoate + L-glutamate [RHEA:16573]
  Cofactors: pyridoxal 5'-phosphate
  Location: Cytoplasm
  Evidence for the pathway: by sequence model
